UDP-N-acetylglucosamine transferase subunit ALG13 homolog (gene ALG13, UniProt Q9NP73, HMDBP11564, locus Xq23); also called Asparagine-linked glycosylation 13 homolog, Glycosyltransferase 28 domain-containing protein 1

Organism: Homo sapiens
Type: enzyme
EC: 2.4.1.141
Location: Isoform 2:Endoplasmic reticulum (Probable)
General function: Involved in transferase activity, transferring hexosyl groups
Specific function: Isoform 2 may be involved in protein N-glycosylation, second step of the dolichol-linked oligosaccharide pathway.
Domains: OTU (PF02338), Glyco_tran_28_C (PF04101)

Reactions:
Uridine diphosphate-N-acetylglucosamine + N-acetyl-D-glucosaminyl-diphosphodolichol = Uridine 5'-diphosphate + N,N'-diacetylchitobiosyl-diphosphodolichol (experimental data)
UDP-N-acetyl-D-glucosamine + N-Acetyl-D-glucosaminyldiphosphodolichol = UDP+N,N'-Chitobiosyldiphosphodolichol (experimental data; R05970)

Pathways:
N-Glycan biosynthesis (map00510)

Associated metabolites:
Uridine diphosphate-N-acetylglucosamine; Uridine 5'-diphosphate; N,N'-Diacetylchitobiosyldiphosphodolichol; N-Acetyl-D-glucosaminyldiphosphodolichol

Gene Ontology:
Biological process: lipid glycosylation; protein N-linked glycosylation via asparagine; post-translational protein modification; dolichol-linked oligosaccharide biosynthetic process
Cellular component: endoplasmic reticulum membrane
Function: transferase activity, transferring hexosyl groups; transferase activity, transferring glycosyl groups; carbohydrate binding; transferase activity; catalytic activity; binding
Molecular function: carbohydrate binding; N-acetylglucosaminyldiphosphodolichol N-acetylglucosaminyltransferase activity
Process: metabolic process; lipid glycosylation; lipid modification; primary metabolic process; carbohydrate metabolic process; lipid metabolic process; cellular lipid metabolic process

References:
PMID 14702039, PMID 15489334, PMID 15772651, PMID 16100110